Category: Cytosol;Nucleoplasm
Organism: Homo sapiens
Source: HPA subcellular, additional location

Members (176):
1. ADAT2, AEBP1, AGO3, AIM2, AMER3, AMHR2, AP3B2, ARFGEF1, ARHGEF26, ARHGEF33, ARMCX1, ARMT1, ASB2, BABAM1, BATF3, BEND4, BPNT2, BROX, BTBD1, CABCOCO1, CADM4, CALML4, CCDC74A, CCDC74B, CD79B, CDC42EP5, CDK5RAP1, CEP19, CEP63, CFL2, CHST2, CLBA1, CNTLN, COG3, COPG1, CREBL2, CYP2B6, DDR1, DDX20, DDX55, DEPDC1B, DEPDC7, DHODH, DIMT1, DZIP1L, ELMOD2, ERBB2, ERCC6L, ERICH1, ERICH5
2. ERVFRD-1, ESD, ETFDH, EVA1B, EVC2, EXOSC10, FAM199X, FERMT2, FLYWCH1, FRMD7, FRMD8, FUT8, GAB3, GARIN1B, GNL3L, GSX1, HDAC4, HEATR5B, HOMEZ, IBSP, IGSF11, IMP3, IP6K1, IQUB, KCNH5, KCNJ12, KCNJ18, KEL, KIF6, KLC1, KPNB1, MAML2, MAP3K13, MAS1L, METRN, MOB1A, MOB2, N4BP1, NAPRT, NDRG2, NDUFV2, NF2, NFKBIE, NIP7, NKX2-6, NOCT, NRSN2, NT5E, NUGGC, NUP42
3. OLFM1, OPRK1, OSBP, PARP11, PCDHGA1, PCDHGA12, PCDHGA3, PCDHGA4, PCDHGA5, PCDHGA7, PCDHGA8, PCDHGA9, PCDHGB5, PCDHGB6, PCDHGB7, PCDHGC4, PCDHGC5, PGLYRP1, PHF14, PLPPR3, POLR1A, POR, PRMT9, PSMD12, RAB29, RAX2, RBMS2, RPL18A, RPS19BP1, RUSF1, RYR2, SCEL, SFT2D1, SH2D7, SH3PXD2B, SH3TC1, SKIDA1, SLC34A2, SLC35F6, SLCO4C1, SMYD4, SPATA18, SPATA31H1, SSH1, ST8SIA2, STAM2, STK4, STX6, SYAP1, SYNPR
4. TAPT1, TEDC1, TLR5, TMEM184B, TMEM221, TNFSF15, TRAF4, TRIM29, TRIM60, TRIM7, TRPM7, UBR1, USH1G, UTP11, VASH1, WDR45B, WDSUB1, WIPI1, WRAP53, WWOX, XPA, ZBTB4, ZFAND2B, ZNF106, ZNF487, ZNF678